Possible Homo sapiens genes, matched automatically to the figure's text: CD28, PDK1, CD80, CD86, MTOR, GRB2, LCK, GSK3B, LAT, PLCG1, ATF2, TRAF1, TRAF2, TRAF3
Possible Mus musculus genes, matched automatically to the figure's text: lg, Cd28, Pdk1, Cd80, Cd86, Mtor, Grb2, Lck, Gsk3b, Lat, Plcg1, Atf2, Traf1, Traf2, Traf3

Caption: Co-stimulatory signaling pathways of the Immunoglobulin and TNF-R superfamilies. CD28 binds to B7 family members CD80 and CD86. Interaction with these ligands initiates the recruitment of adaptor molecules including PI3K, Lck and Grb2. PI3K and Lck activate PDK1 which diverges to activate both canonical NF-κB through Akt activation and NFAT through GSK3β inhibition. The binding of Grb2/GADS initiates the SLP76/LAT/Vav complex formation which activates PLCγ1 leading to NFAT-dependent gene transcription. PLCγ1 also activates PKCθ, which regulates activation of NF-κB. Grb2 can also localize independently at the distal motif to mediate MAPK and JNK activation, promoting nuclear translocation of the AP-1 complex. 4-1BB binds to its sole ligand 4-1BBL, which induces the recruitment of TRAF molecules. TRAF2 mediates RIP1 ubiquitination leading to the recruitment of TAK1 and activation of the IKK complex. IKK activation promotes the ubiquitin-mediated proteasomal degradation of IκB, releasing NF-κB subunits from an inhibitory state. Independent of NF-κB signaling, TRAF2 also activates upstream MAPK, MEKK1 and ASK-1, which initiate the p38 MAPK signaling cascade and the JNK/SAPK pathway, respectively. Transcriptional activity induced by both Ig and TNF-R signaling induce anti-apoptotic signals, T cell proliferation and cytokine production (IL-2).
Paper: Co-Stimulatory Receptor Signaling in CAR-T Cells. Mackenzie M. Honikel, et al. Biomolecules. 2022 Sep;12(9):1303. PMC9496564, F2
Pathway figure: Co-Stimulatory Receptor Signaling in CAR-T Cells
